2-Polyprenyl-3-methyl-5-hydroxy-6-methoxy-1,4-benzoquinone (cpd17685) in ModelSEED biochemistry

formula C18H23O4, charge -1

KEGG C17562

Formed in:
- NADPH + O2 + 2-Polyprenyl-3-methyl-6-methoxy-1,4-benzoquinone <=> H2O + NADP + 2-Polyprenyl-3-methyl-5-hydroxy-6-methoxy-1,4-benzoquinone (rxn15784, EC 1.14.13.-)
Consumed in:
- S-Adenosyl-L-methionine + 2-Polyprenyl-3-methyl-5-hydroxy-6-methoxy-1,4-benzoquinone <=> S-Adenosyl-homocysteine + Q (rxn15785, EC 2.1.1.114, 2.1.1.64)